Organism: Homo sapiens
Source: PhosphoSitePlus regulatory sites

Modified sites with a known effect (1):
- K439 acetylation: RKEPKGLkTLKEIRN | function: protein degradation; ubiquitination | PMID 25870236

Protein: MPHOSPH8 (M-phase phosphoprotein 8)
Protein type: Cell cycle regulation
UniProt: Q99549
